Pathway: lipopolysaccharide biosynthesis
Organism: Pelobacter propionicus (strain DSM 2379 / NBRC 103807 / OttBd1)

Class: Bacterial outer membrane biogenesis

Member: 2-dehydro-3-deoxyphosphooctonate aldolase, gene kdsA (Ppro_1615), UniProt A1APG0, EC 2.5.1.55
  D-arabinose 5-phosphate + phosphoenolpyruvate + H2O = 3-deoxy-alpha-D-manno-2-octulosonate-8-phosphate + phosphate [RHEA:14053]
  Location: Cytoplasm
  Evidence for the pathway: by sequence model
Member: 3-deoxy-manno-octulosonate cytidylyltransferase, gene kdsB (Ppro_1613), UniProt A1APF8, EC 2.7.7.38
  3-deoxy-alpha-D-manno-oct-2-ulosonate + CTP = CMP-3-deoxy-beta-D-manno-octulosonate + diphosphate [RHEA:23448]
  Location: Cytoplasm
  Function: Activates KDO (a required 8-carbon sugar) for incorporation into bacterial lipopolysaccharide in Gram-negative bacteria.
  Evidence for the pathway: by sequence model
